# GPS2 (G protein pathway suppressor 2)

Organism: Homo sapiens
Source: PhosphoSitePlus regulatory sites

Modified sites with a known effect (1):
- R323 monomethylation: IQHSQNPrFYHK___ | function: molecular association, regulation | protein binding: HLAA (induced) | note: there were no differences in binding of unmethylated, mono-methylated, or di-methylated peptides | PMID 19917673

Protein type: Cell cycle regulation; G protein regulator, misc.; Inhibitor; Nuclear receptor co-regulator; Transcription, coactivator/corepressor
UniProt: Q13227
